# UBE2N
Type: protein
Organism: Homo sapiens
Identifier: P61088
Protein name: Ubiquitin-conjugating enzyme E2 N

Curated causal relations that act on it:
RNF8 (E3 ubiquitin-protein ligase RNF8) up-regulates UBE2N by binding.
  Evidence (PMID 18678647; Homo sapiens): The rnf8 ring domain signals ubc13 to sites of damage, which is sufficient for dna damage signal transduction.

TRAF2 (TNF receptor-associated factor 2) up-regulates the activity of UBE2N by binding.
  Evidence (PMID 18635759; Homo sapiens, fibrosarcoma cell): Traf2, ubc13, and ikkgamma were required for complex assembly and activation of mekk1 and mapk cascades.

Ub:E1 (UBA1 substrate) (complex: UBA1, Ubiquitin) up-regulates the activity of UBE2N by ubiquitination.
  Evidence (PMID 34199813; Homo sapiens): The ubiquitination process is mediated sequentially by three classes of enzymes consisting of a Ub-activating enzyme E1, a Ub-conjugating enzyme E2, and a Ub ligase E3. Ub is first activated by E1 in an adenosine 5′-triphosphate (ATP)-dependent manner t

Ub:E1 (UBA6 substrate) (complex: UBA6, Ubiquitin) up-regulates the activity of UBE2N by ubiquitination.
  Evidence (PMID 34199813; Homo sapiens): The ubiquitination process is mediated sequentially by three classes of enzymes consisting of a Ub-activating enzyme E1, a Ub-conjugating enzyme E2, and a Ub ligase E3. Ub is first activated by E1 in an adenosine 5′-triphosphate (ATP)-dependent manner t

OTUB1 (Ubiquitin thioesterase OTUB1) down-regulates UBE2N by binding.
  Evidence (PMID 21763684; Homo sapiens): The deubiquitinating enzyme otub1 suppresses rnf168 dependent ubiquitination by direct the e2 ligase ubc13